enabled by SVL3 Scer
GO-CAM causal activity model. Organism: Saccharomyces cerevisiae S288C.
Gene products: PAM1, SVL3

Other statements:
- PAM1 (located in cellular bud neck) [PMID 32491201]
- PAM1 (located in cellular bud tip) [PMID 32491201]
- SVL3 (located in cellular bud neck) [PMID 32491201]
- SVL3 (located in cellular bud tip) [PMID 32491201]